Possible Homo sapiens genes, matched automatically to the figure's text: HCG18, LINP1, DUXAP8, AFAP1-AS1, HOTAIR, CTNNB1, RBM5-AS1, TCF4, BAD, RUNX2, HOXD10

Caption: The primary mechanisms by which lncRNAs influence radioresistance in breast cancer cells. (1) The lncRNA LINP1 acts as a scaffold connecting Ku80 and DNA‐PKcs and promotes effective DSBs repair through NHEJ, thereby enhancing the radioresistance of BC cells. (2) lncRNA DUXAP8 and lncRNA AFAP1‐AS1 activate the PI3K/AKT/mTOR pathway to inhibit autophagy and enhance the radioresistance of breast cancer cells. (3) lncRNA HCG18 functions as a sponge for miR‐103a‐3p, positively regulating the expression of the breast cancer‐related ubiquitin‐conjugating enzyme E2O (UBE2O). This regulation enhances the malignant characteristics of breast cancer cells via the UBE2O/AMPKα2/mTORC1 signalling pathway. (4) Hypoxia‐induced Runx family transcription factor 2 (RUNX2) activates the transcription of lncRNA RBM5‐AS1, which inhibits the degradation of β‐catenin. This stabilisation of the β‐catenin‐TCF4 transcriptional complex activates Wnt/β‐catenin signalling, contributing to the maintenance of stemness in breast cancer cells. (5) lncRNA HOTAIR functions as a sponge for miR‐218, reducing radiation‐induced apoptosis, cell cycle arrest, and DNA damage, thereby contributing to radioresistance in breast cancer. Additionally, HOTAIR acts as a competing endogenous RNA (ceRNA) for miR‐449b‐5p, enhancing the expression of HSPA1A. This interaction supports the growth of breast cancer cells under radiation stress, further contributing to radiation resistance. HOTAIR increases radiation resistance by disrupting the activation of the HOXD10 and PI3K/AKT‐BAD signalling pathways
Paper: Non‐Coding RNAs in Breast Cancer Radioresistance: Mechanisms, Functional Roles and Translational Potentials. Xiaohui Zhao, et al. Cell Prolif. 2026 Feb;59(2). PMC12877951, F3
Pathway figure: Primary mechanisms by which lncRNAs influence radioresistance in breast cancer cells
